COQ7, coenzyme Q7 homolog, ubiquinone (yeast) (Homo sapiens)
============================================================

Lipid-related gene in the LIPID MAPS Proteome Database (LMP001090). Gene ID 10229. UniProt Q99807.

Synonyms: CAT5; CLK-1; CLK1
Alternate names: ubiquinone biosynthesis protein COQ7 homolog; placental protein KG-20; timing protein clk-1 homolog; COQ7 coenzyme Q, 7 homolog ubiquinone; coenzyme Q biosynthesis protein 7 homolog
Map Location: 16p12.3
Summary: The protein encoded by this gene is similar to a mitochondrial di-iron containing hydroxylase in Saccharomyces cerevisiae that is involved with ubiquinone biosynthesis. Mutations in the yeast gene lead to slower development and longer life span. Alternatively spliced transcript variants have been found for this gene. [provided by RefSeq, Jul 2010]
Cofactor: Name=Fe cation; Xref=ChEBI
Function: Involved in lifespan determination in ubiquinone- independent manner. Involved in ubiquinone biosynthesis. Potential central metabolic regulator (By similarity).
Pathway: Cofactor biosynthesis; ubiquinone biosynthesis.
Similarity: Belongs to the COQ7 family.
Subcellular Location: Mitochondrion inner membrane; Peripheral membrane protein; Matrix side. Note=Synthesized as a preprotein that is imported into the mitochondrial matrix, where the sequence is cleaved off and the mature protein becomes loosely associated with the inner membrane.
Subunit: Interacts with ADCK4 and COQ6.
Tissue Specificity: Expressed dominantly in heart and skeletal muscle.
KEGG pathways: Metabolic pathways; Ubiquinone and other terpenoid-quinone biosynthesis
Reactome pathways: Ubiquinol biosynthesis
GO function: metal ion binding (IEA)
GO process: age-dependent response to oxidative stress (IEA); cellular response to oxidative stress (IEA); determination of adult lifespan (IEA); in utero embryonic development (IEA); mitochondrial ATP synthesis coupled electron transport (IEA); mitochondrion morphogenesis (IEA); neural tube formation (IEA); neurogenesis (IEA); small molecule metabolic process (TAS); ubiquinone biosynthetic process (TAS)
GO component: mitochondrial inner membrane (IEA); nucleus (IDA)
Domains: Ferritin-like superfamily; Ferritin-related; Ubiquinone biosynthesis protein Coq7